RAD5 (SGD:S000004022)
Organism: Saccharomyces cerevisiae S288C
Type: Gene Ontology causal activity model

Annotated activities:
- RAD5 has ATP-dependent activity, acting on DNA [PMID 17936713]
- RAD5 has Y-form DNA binding [PMID 17936713]
- RAD5 has four-way junction DNA binding [PMID 17936713]
- RAD5 has four-way junction helicase activity [PMID 17936713]
- RAD5 acts in error-free postreplication DNA repair [PMID 19079240]
- RAD5 acts in free ubiquitin chain polymerization [PMID 19706603]
- RAD5 acts in error-free translesion synthesis [PMID 18757916]
- RAD5 acts in double-strand break repair [PMID 16224103]
- RAD5 acts in error-prone translesion synthesis [PMID 18757916]
- RAD5 acts in protein polyubiquitination [PMID 19706603]
- RAD5 acts in DNA damage tolerance [PMID 17936713]
- RAD5 has zinc ion binding [PMID 30358795]
Other statements:
- RAD5 (located in chromatin) [PMID 10880451]
- RAD5 (located in chromosome, telomeric region) [PMID 24393774]
- RAD5 (located in cytoplasm) [PMID 22842922]
- RAD5 (located in nucleus) [PMID 22842922]